Candidate Mus musculus genes, from OCR of the figure and alias matching: Cd28, Apc, Tme

Caption: PD-1/PD-L1-maintains immune tolerance in tumors. In lymphoid tissue, APCs can dispose neoantigens, and then activate naive T cells through MHC-II/TCR interaction and B7.1/B7.2/CD28 co-stimulatory pathways. The CD4+ T helper cells can also contribute to the priming of CD8+ T cytotoxic cells via various cytokines. In early stages of T cell activation, the T-cell response can be downregulated by B7.1/B7.2/CTLA-4 checkpoint pathways. The effector T cells can proliferate and migrate to TME, leading to tumor eradication via MHC-I/TCR interaction. The PD-1/PD-L1 checkpoint pathway can maintain immune resistance of tumor cells to T-cell attack. The mechanism of action is that PD-L1 results in the tyrosine phosphorylation of PD-1 cytoplasmic ITIM and ITSM in effector T cells, which recruit phosphatases, particularly SHP-2. This leads to the dephosphorylation of TCR proximal signaling molecules, attenuating TCR and CD28 signals, which promotes T-cell apoptosis, anergy and functional exhaustion. PD-1, programmed death-1; PD-L1, PD ligand-1; APCs, antigen presenting cells; MHC, major histocompatibility complex; TCR, T cell receptor; CTLA-4, cytotoxic T lymphocyte-associated antigen-4; TME, tumor microenvironment; ITIM, immunoreceptor tyrosine-based inhibition motif; ITSM, immunoreceptor tyrosine-based switch motif; SHP-2, Src homology region 2 domain-containing phosphatase-2.
Paper: Mechanistic insight of predictive biomarkers for antitumor PD-1/PD-L1 blockade: A paradigm shift towards immunome evaluation. Wenjie You, et al. Oncol Rep. 2020 Aug;44(2):424-437. PMC7336519, F1
Pathway figure: PD-1/PD-L1-maintains immune tolerance in tumors
